Reaction: 6,7-Dimethyl-8-(1-D-ribityl)lumazine + Lumazine synthase <-> Enzyme-ligand complex (SABIO-RK)

Schizosaccharomyces pombe: 6,7-dimethyl-8-ribityllumazine synthase (EC 2.5.1.78), rib4 (Q9UUB1). Source: Biosynthesis of riboflavin: 6,7-dimethyl-8-ribityllumazine synthase of Schizosaccharomyces pombe (PMID 11856310).
  - 6,7-Dimethyl-8-(1-D-ribityl)lumazine + Lumazine synthase => Enzyme-ligand complex